Caption: In ABA transduction signaling, PvC3h69 could also repress the expression of SnRK1/6/10 and further decrease the phosphorylationof SnRK1/6/10 on ABF2/3/4 and ABI5; and then further surpressed the expression of SGR1/NYC1 and PSI/PSII protein degradation, then delay the leaf senescence
Paper: CCCH protein-PvCCCH69 acted as a repressor for leaf senescence through suppressing ABA-signaling pathway. Zheni Xie, et al. Hortic Res. 2021;8:165. PMC8263708, F9
Pathway figure: Proposed pathways of PvC3H69 regulating ABA-mediated leaf senescence: PvC3H69 could repress the expression of NCED3/5 and AAO3, and then repressed ABA synthesis
